Pathway figure: TMEM16A/ERK/NK-1 Signaling in Dorsal Root Ganglia Neurons in the Development of Neuropathic Pain Induced by Spared Nerve Injury (SNI)
Paper: The Role of TMEM16A/ERK/NK-1 Signaling in Dorsal Root Ganglia Neurons in the Development of Neuropathic Pain Induced by Spared Nerve Injury (SNI). Qinyi Chen, et al. Mol Neurobiol. 2021;58(11):5772-5789. PMC8599235, F12

Caption: The signaling pathways activated by TMEM16A in SNI. Schematic diagram of the mechanism of the TMEM16A-mediated regulation of neuropathic pain in rats after SNI. TMEM16A may influence the expression of the substance P receptor NK-1 through the MEK/ERK signaling pathway, thereby participating in neuropathic pain. However, this effect can be blocked by T16Ainh-A01 or U0126; E-act can activate TMEM16A and cause pain. T16Ainh-A01 is a specific blocker of TMEM16A; U0126 is a specific blocker of MEK, and E-act is an agonist of TMEM16A
